Pathway: CDP-diacylglycerol biosynthesis
Organism: Escherichia coli O9:H4 (strain HS)

Class: Phospholipid metabolism

Sub-pathway: CDP-diacylglycerol from sn-glycerol 3-phosphate
Step 1 of 3: Glycerol-3-phosphate acyltransferase, gene plsB (EcHS_A4281), UniProt A8A7E1, EC 2.3.1.15
  sn-glycerol 3-phosphate + an acyl-CoA = a 1-acyl-sn-glycero-3-phosphate + CoA [RHEA:15325]
  Location: Cell inner membrane; Peripheral membrane protein; Cytoplasmic side
  Evidence for the pathway: by sequence model
